Bax: innate immunity interactions
Curated in InnateDB. Organism: Mus musculus.

Trp53 physically associates with Bax promoter (physical association; Trp53 DNA, Bax DNA). chromatin immunoprecipitation assay, fibroblast, embryonic fibroblast cell line, PMID 21710255